Coupled enzyme assay used to measure the activity of Tag-1P kinase (TagK)
Synthesis and Physicochemical Characterization of D-Tagatose-1-phosphate: The Substrate of the Tagatose-1-Phosphate Kinase TagK in the PTS-mediated D-Tagatose Catabolic Pathway of Bacillus licheniformis. Edwige Van der Heiden, et al. J Mol Microbiol Biotechnol. ;25(0):106-119. PMC4511154, F3

Coupled enzyme assay used to measure the activity of Tag-1P kinase (TagK). Tagatose-1P (Tag-1P) or Fructose-1P (Fru-1P) are phosphorylated by TagK in Tagatose-1,6-bisphosphate (Tag 1,6-BP) or Fructose-1,6-bisphosphate (Fru 1,6-BP) respectively. Second reaction is the cleavage by the class I ketohexose 1,6-BP aldolase LacD of either Tag 1,6-BP or Fru 1,6-BP into the glycolytic intermediates Dihydroxyacetone-P (DHAP) and Glyceraldehyde-3P (G3P). G3P is isomerized in DHAP by the triose phosphate isomerase (TPI). DHAP is subsequently reduced by NADH to glycerol-3P (G3P) by G3P dehydrogenase (G3PDH). The rate of reaction is measured by the decrease of the NADH absorbance at 340 nm.
